One subsystem of Haecon_GEMv05, a genome-scale metabolic model of Haemonchus contortus: 13 reactions and 9 genes.

- D-xylose + H+ + NADPH ⇌ NADP+ + xylitol in the cytosol. xylitol:NADP+ oxidoreductase (EC 1.1.1.21), encoded by V3C99_000626 or V3C99_006736 or V3C99_007720.
- NAD+ + xylitol → D-xylulose + H+ + NADH in the cytosol. xylitol:NAD+ 2-oxidoreductase (D-xylulose-forming) (EC 1.1.1.9), encoded by V3C99_016930.
- ADP + D-xylulose-5-phosphate + H+ ⇌ ATP + D-xylulose in the cytosol. ATP:D-xylulose 5-phosphotransferase (EC 2.7.1.17), encoded by V3C99_002403.
- H+ + L-arabinose + NADPH → L-arabitol + NADP+ in the cytosol. L-Arabitol:NADP+ 1-oxidoreductase (EC 1.1.1.21, 1.1.1.2), encoded by V3C99_000626 or V3C99_006736 or V3C99_007720.
- H+ + L-xylulose + NADH ⇌ L-arabitol + NAD+ in the cytosol. L-arabinitol:NAD+ 4-oxidoreductase (L-xylulose-forming), no gene assigned.
- glucuronate + H+ + NADPH ⇌ L-gulonate + NADP+ in the endoplasmic reticulum. L-gulonate:NADP+ 6-oxidoreductase, encoded by V3C99_000626 or V3C99_006736 or V3C99_007720.
- 3-dehydro-L-gulonate + H+ + NADH ⇌ L-gulonate + NAD+ in the cytosol. L-Gulonate:NAD+ 3-oxidoreductase, encoded by V3C99_005752.
- glucuronate + H+ + NADPH ⇌ L-gulonate + NADP+ in the cytosol. L-gulonate:NADP+ 6-oxidoreductase (EC 1.1.1.2), encoded by V3C99_000626 or V3C99_006736 or V3C99_007720. PMID 1748675.
- 3-dehydro-L-gulonate + H+ ⇌ CO2 + L-xylulose in the cytosol. 3-Dehydro-L-gulonate carboxy-lyase, no gene assigned.
- H+ + L-xylulose + NADPH → NADP+ + xylitol in the cytosol. Xylitol:NADP+ 4-oxidoreductase (L-xylulose-forming) (EC 1.1.1.10), encoded by V3C99_014409. PMID 28341, 4397414, 6821187.
- H2O + UDP-glucuronate → D-glucuronate 1-phosphate + 2 H+ + UMP in the cytosol. MAR08727 (EC 2.4.1.117), encoded by V3C99_014324.
- D-glucuronate 1-phosphate + H2O → glucuronate + Pi in the cytosol. MAR08728, no gene assigned.
- H2O + UDP-glucuronate → glucuronate + H+ + UDP in the cytosol. UDP-glucuronate glucuronohydrolase (EC 4.1.1.35), encoded by V3C99_006636.

Genes: V3C99_014409, V3C99_000626, V3C99_006736, V3C99_007720, V3C99_016930, V3C99_002403, V3C99_005752, V3C99_014324, V3C99_006636

Subsystem: Pentose and glucuronate interconversions